MNXR168580: reaction in the MetaNetX namespace

Reaction: a 3-acyl-sn-glycerol + a fatty acid = a 1,3-diacylglycerol + H2O
Not balanced or not checked.
Compounds:
- a 3-acyl-sn-glycerol (MNXM101806; chebi:64760), C4H7O4*, charge 0, SMILES [*]C(=O)OC[C@H](O)CO
- a fatty acid (MNXM1371144; chebi:28868), CO2*, charge -1, SMILES [*]C(=O)[O-]
- a 1,3-diacylglycerol (MNXM728235; chebi:47777), C5H6O5*2, charge 0, SMILES [*]C(=O)OCC(O)COC([*])=O
- H2O (WATER; mnx:WATER), H2O, charge 0, SMILES [H]O[H]

The same reaction in each source database:
- Rhea 44876: a 1,3-diacylglycerol + H2O = a 3-acyl-sn-glycerol + a fatty acid + H(+)
